Protein-3-phospho-L-histidines (cpd27926) in ModelSEED biochemistry

formula C6H7N3O4PR2, charge -1; SMILES *[NH2+]C(Cc1cncn1P(=O)([O-])[O-])C(*)=O

MetaCyc Protein-3-phospho-L-histidines

Formed in:
- ATP + Protein-Histidines <=> ADP + 2 H+ + Protein-3-phospho-L-histidines (rxn17697, EC 2.7.13.1)
- Phosphoenolpyruvate + Protein-Histidines <=> Pyruvate + H+ + Protein-3-phospho-L-histidines (rxn17700, EC 2.7.3.9)
Consumed in:
- Protein-3-phospho-L-histidines + Sugar <=> Protein-Histidines + Sugar-Phosphate (rxn17677, EC 2.7.1.69)
- H+ + D-Fructose + Protein-3-phospho-L-histidines <=> D-fructose-1-phosphate + Protein-Histidines (rxn19734, EC 2.7.1.69)
- H+ + LACT + Protein-3-phospho-L-histidines <=> Lactose-6-phosphate + Protein-Histidines (rxn20022, EC 2.7.1.69)
- H+ [inside] + Sucrose [inside] + Protein-3-phospho-L-histidines [outside] <=> 6-Phosphosucrose [outside] + Protein-Histidines [outside] (rxn27257, EC 2.7.1.69)